ADM5 (Homo sapiens): relations recorded in Comparative Toxicogenomics Database
Gene-to-gene relations here were derived automatically, often by joining two papers through a shared chemical. They need not mean that one gene acts on the other.

ADM5 has its state changed by AQP7 [PMID 11972053, 32406909]; AQP9 [PMID 11972053, 19341753, 32406909]; AS3MT [PMID 28537708, 32406909]; CTSL [PMID 23968587, 32406909]; GSTO1 [PMID 16930657, 32406909]; PNP [PMID 12928150, 19248796, 32406909]; SLCO1B1 [PMID 16479312, 32406909].
ADM5 is affected by 17beta-estradiol [PMID 23019147]; 2,3,7,8-tetrachlorodibenzodioxine [PMID 29704546]; CH-223191 [PMID 29704546]; Delta(9)-tetrahydrocannabinol [PMID 29691375]; N(alpha)-methyl-L-tryptophan [PMID 31054353]; S-(1,2-dichlorovinyl)-L-cysteine [PMID 33725128]; acrylamide [PMID 32763439]; aristolochic acid A [PMID 33212167]; arsenite(3-) [PMID 32406909]; benzo[a]pyrene [PMID 27901495]; cadmium atom [PMID 35301059]; carbamazepine [PMID 25979313]; copper(II) sulfate [PMID 19549813]; iron dichloride [PMID 35984750]; methotrexate [PMID 24449571]; methyl methanesulfonate [PMID 23649840]; valproic acid [PMID 29154799].
ADM5 is in a complex with G3BP1.